MNXR200820: reaction in the MetaNetX namespace

Reaction: holo-[ACP] + S-adenosyl-L-homocysteine + 6-[(3E,5E,7S)-5,7-dimethyl-2-oxonona-3,5-dienyl]-2,4-dihydroxy-3-methylbenzaldehyde + 4 CO2 + A + 4 CoA + H2O = AH2 + 4 malonyl-CoA + S-adenosyl-L-methionine + (3E,5E,7S)-5,7-dimethyl-2-oxonona-3,5-dienyl-[ACP]
Not balanced or not checked.

The same reaction in each source database:
- Rhea 64512: (3E,5E,7S)-5,7-dimethyl-2-oxonona-3,5-dienyl-[ACP] + 4 malonyl-CoA + AH2 + S-adenosyl-L-methionine + 3 H(+) = 6-[(3E,5E,7S)-5,7-dimethyl-2-oxonona-3,5-dienyl]-2,4-dihydroxy-3-methylbenzaldehyde + holo-[ACP] + A + S-adenosyl-L-homocysteine + 4 CO2 + 4 CoA + H2O
